CYP21A2 (Homo sapiens): relations recorded in PathBank
Pathway Commons derived these pairs by rule from the database's reactions. Any PMIDs belong to those reactions, and may not test the pair.

CYP21A2 catalyses a step that precedes the step catalysed by BCHE; CES1; CES2; MINPP1.